Automatic matches of the figure's words to Homo sapiens gene names (unchecked): ALAD, HMBS, UROD, FECH

Caption: Key abbreviations are boxed. PbgS = porphobilinogen synthase; HmbS = hydroxymethylbilane synthase; UroS = uroporphyrinogen III synthase; UroD = uroporphyrinogen III decarboxylase; CgdH = coproporphyrinogen III dehydrogenase; PgdH1 = protoporphyrinogen IX dehydrogenase 1; PgdH2 = protoporphyrinogen IX dehydrogenase 2; FECH = ferrochelatase
Paper: Enhancement of
5-Aminolevulinic Acid-Mediated
Photodynamic Inactivation of Proteus mirabilis Using Phosphoric and Bisaminophosphinic Acids as Permeabilizing
Agents. Anna Zdubek, et al. ACS Omega. 2024 Dec 10;9(49). PMC11635689, S1
Pathway figure: Metabolic Pathway of Conversion of 5-ALA to Protoporphyrin IX in Gram-Negative Bacterial Cells
